Pathway: polypeptide chain elongation
Organism: Ralstonia pickettii (strain 12J)

Class: Protein biosynthesis

Member: Elongation factor P, gene efp (Rpic_0934), UniProt B2U987
  Location: Cytoplasm
  Function: Involved in peptide bond synthesis. Stimulates efficient translation and peptide-bond synthesis on native or reconstituted 70S ribosomes in vitro. Probably functions indirectly by altering the affinity of the ribosome for aminoacyl-tRNA, thus increasing their reactivity as acceptors for peptidyl transferase.
  Evidence for the pathway: by sequence model
